L-ascorbate degradation in Escherichia coli (strain K12 / DH10B)

Class: Cofactor degradation

Sub-pathway: D-xylulose 5-phosphate from L-ascorbate
Step 1 of 4: Probable L-ascorbate-6-phosphate lactonase UlaG, gene ulaG (ECDH10B_4387), UniProt B1XDU3, EC 3.1.1.-
  L-ascorbate 6-phosphate + H2O = 3-dehydro-L-gulonate 6-phosphate [RHEA:28803]
  Cofactors: a divalent metal cation
  Location: Cytoplasm
  Function: Probably catalyzes the hydrolysis of L-ascorbate-6-P into 3-keto-L-gulonate-6-P. Is essential for L-ascorbate utilization under anaerobic conditions.
  Evidence for the pathway: by sequence model
Step 2 of 4: 3-keto-L-gulonate-6-phosphate decarboxylase UlaD, gene ulaD (ECDH10B_4391), UniProt B1XDU7, EC 4.1.1.85
  3-dehydro-L-gulonate 6-phosphate + H(+) = L-xylulose 5-phosphate + CO2 [RHEA:14353]
  Cofactors: Mg(2+)
  Evidence for the pathway: by sequence model
Step 3 of 4: L-ribulose-5-phosphate 3-epimerase UlaE, gene ulaE (ECDH10B_4392), UniProt B1XDU8, EC 5.1.3.22
  L-ribulose 5-phosphate = L-xylulose 5-phosphate [RHEA:18497]
  Function: Catalyzes the isomerization of L-xylulose-5-phosphate to L-ribulose-5-phosphate. Is involved in the anaerobic L-ascorbate utilization.
  Evidence for the pathway: by sequence model
Step 4 of 4: L-ribulose-5-phosphate 4-epimerase UlaF, gene ulaF (ECDH10B_4393), UniProt B1XDU9, EC 5.1.3.4
  L-ribulose 5-phosphate = D-xylulose 5-phosphate [RHEA:22368]
  Cofactors: Zn(2+)
  Function: Catalyzes the isomerization of L-ribulose 5-phosphate to D-xylulose 5-phosphate. Is involved in the anaerobic L-ascorbate utilization.
  Evidence for the pathway: by sequence model
